TPP regulon
Pediococcus pentosaceus ATCC 25745, RegPrecise 3

Biological process: Thiamine biosynthesis
Effector: Thiamine pyrophosphate
Regulator family: RF00059
Regulog: TPP - Lactobacillaceae
Regulator type: RNA regulatory element
Size: 8 genes in 3 operons
Method: comparative genomics reconstruction; positions are relative to the first gene's start codon

Regulated operons:
Operon thiM-thiD-thiE-tenA
  Element: ATCTGCACTAGGGGT... at -185 (score 66.6)
  thiM (PEPE_0558): Hydroxyethylthiazole kinase (EC 2.7.1.50)
  thiD (PEPE_0559): Phosphomethylpyrimidine kinase (EC 2.7.4.7)
  thiE (PEPE_0560): Thiamin-phosphate pyrophosphorylase (EC 2.5.1.3)
  tenA (PEPE_0561): Thiaminase II (EC 3.5.99.2)
Operon PEPE_0334
  Element: GATTTTGTAACAGGG... at -206 (score 55)
  PEPE_0334: hypothetical protein
Operon thiX-thiY-thiZ
  Element: GATTTTGTAACAGGG... at -465 (score 55)
  thiX (PEPE_0333): Hydroxymethylpyrimidine ABC transporter, transmembrane component
  thiY (PEPE_0332): Hydroxymethylpyrimidine ABC transporter, substrate-binding component
  thiZ (PEPE_0331): Hydroxymethylpyrimidine ABC transporter, ATPase component
